SMAD2-CTNNB1
Signalling relations curated in SPIKE. Organism: Homo sapiens.
Resulted after E-cadherin and TGF-beta1 receptors internalization.

- Complex with members: SMAD2, CTNNB1